2-Halobenzoate (cpd36057) in ModelSEED biochemistry

formula C7H4O2R, charge -1; SMILES *c1ccccc1C(=O)[O-]

Synonyms: 2-halobenzoate anion; 2-halobenzoates; 2-halobenzoic acid; a 2-halobenzoate

MetaCyc 2-Halobenzoate; ChEBI 70856

Consumed in:
- NADH + O2 + H+ + 2-Halobenzoate <=> NAD + CO2 + Catechol + Halide (rxn48033)
- NADH + O2 + H+ + 2-Halobenzoate <=> NAD + CO2 + Catechol + Sulfur-Acceptors (rxn53555)